One subsystem of OptFlux repository model iAK692, a genome-scale metabolic model of an organism that the file does not name: 1 reaction and 1 gene.

reaction | equation | compartment | EC | gene rule | PMID
SP0575 | alpha-D-glucose ⇌ beta-D-glucose | cytosol | 5.1.3.3 | SPLC1_S300250 | -

Subsystem: Entner-Doudoroff pathway